Pathway figure: NK cell transduction pathways involved in primary immunodeficiencies
Paper: From Natural Killer Cell Receptor Discovery to Characterization of Natural Killer Cell Defects in Primary Immunodeficiencies. Giovanna Tabellini, et al. Front Immunol. 2019;10:1757. PMC6668486, F2
Possible Homo sapiens genes, matched automatically to the figure's text: IL15, JAK1, JAK2, STAT1, DOCK2, RELA, RELB, STAT2, IFIT1, IFNG

Caption: Schematic representation of NK cell transduction pathways involved in primary immunodeficiencies. Functional NK cell defects due to: (A) DOCK2 mutations, (B) p85α (PIK3R1) mutations, (C) SAP (SH2D1A gene) mutations in patients affected by XLP1, (D) STAT1 mutations, (E) p50 (in the canonical pathway of NF-κB signaling) and p52 (in the alternative pathway of NFκB signaling) mutations, and (F) AP-3 and Pallidin mutations in patients affected by Hermansky-Pudlak type 2 and 9, respectively. Direct and indirect effects on signaling are represented with continued or dotted lines, respectively.
